PANX1: innate immunity interactions
Curated in InnateDB. Organism: Homo sapiens.

- Complex of 5 interactors (physical association). anti bait coimmunoprecipitation, astrocyte of the cerebral cortex, PMID 23625868